Automatic matches of the figure's words to Homo sapiens gene names (unchecked): TLR4, IRAK4, IRAK1, TRAF6, CD40

Caption: Effects of A20 on LPS signaling pathway. A20 depress the inflammatory response induced by LPS through negatively regulated the relevant function of adaptors in LPS signaling pathway.
Paper: A20 Overexpression Inhibits Lipopolysaccharide-Induced NF-κB Activation, TRAF6 and CD40 Expression in Rat Peritoneal Mesothelial Cells. Xun-Liang Zou, et al. Int J Mol Sci. 2014 Apr;15(4):6592-6608. PMC4013649, F7
Pathway figure: A20 on LPS signaling pathway
